Protein lipoylation via endogenous pathway in Bordetella avium (strain 197N)

Class: Protein modification

Sub-pathway: protein N(6)-(lipoyl)lysine from octanoyl-[acyl-carrier-protein]
Step 1 of 2: Octanoyltransferase, gene lipB (BAV0138), UniProt Q2L1E2, EC 2.3.1.181
  octanoyl-[ACP] + L-lysyl-[protein] = N(6)-octanoyl-L-lysyl-[protein] + holo-[ACP] + H(+) [RHEA:17665]
  Location: Cytoplasm
  Function: Catalyzes the transfer of endogenously produced octanoic acid from octanoyl-acyl-carrier-protein onto the lipoyl domains of lipoate-dependent enzymes. Lipoyl-ACP can also act as a substrate although octanoyl-ACP is likely to be the physiological substrate.
  Evidence for the pathway: by sequence model
Step 2 of 2: Lipoyl synthase, gene lipA (BAV0139), UniProt Q2L1D8, EC 2.8.1.8
  [[Fe-S] cluster scaffold protein carrying a second [4Fe-4S](2+) cluster] + N(6)-octanoyl-L-lysyl-[protein] + 2 oxidized [2Fe-2S]-[ferredoxin] + 2 S-adenosyl-L-methionine + 4 H(+) = [[Fe-S] cluster scaffold protein] + N(6)-[(R)-dihydrolipoyl]-L-lysyl-[protein] + 4 Fe(3+) + 2 hydrogen sulfide + 2 5'-deoxyadenosine + 2 L-methionine + 2 reduced [2Fe-2S]-[ferredoxin] [RHEA:16585]
  Cofactors: [4Fe-4S] cluster
  Location: Cytoplasm
  Evidence for the pathway: by sequence model
